A compound

Properties
* Formula: C18H28O2
* Exact mass: 276.2089
* Mol weight: 276.41

Reactions
* (9Z,12Z,15Z)-Octadecatrienoic acid + Reduced acceptor + Oxygen <=> this compound + Acceptor + 2 H2O (R07861, EC 1.14.19.-)

Pathways
* alpha-Linolenic acid metabolism (map00592)
* Biosynthesis of secondary metabolites (map01110)

Classification
* Lipids > FA  Fatty acyls > FA01 Fatty Acids and Conjugates > FA0103 Unsaturated fatty acids > Polyunsaturated fatty acids

This compound is Stearidonic acid.
KEGG compound C16300
Also called: 6,9,12,15-Octadecatetraenoic acid; (6Z,9Z,12Z,15Z)-Octadecatetraenoic acid; 6Z,9Z,12Z,15Z-Octadecatetraenoic acid; (6Z,9Z,12Z,15Z)-Octadeca-6,9,12,15-tetraenoic acid

Cross-references
* CAS: 20290-75-9
* PubChem: 47205608
* ChEBI: 32389
* LIPIDMAPS: LMFA01030357
* KNApSAcK: C00000405
* J-GLOBAL: J381.480G
